Reactions with no subsystem in an organism that the file does not name (part 1 of 2)
Subsystem of OptFlux repository model iCyj826, a genome-scale metabolic model of an organism that the file does not name. It holds 281 reactions and 177 genes.

1. L-erythro-4-Hydroxyglutamate:2-oxoglutarate aminotransferase, EC 2.6.1.1
   2-Oxoglutarate + 4-Hydroxy-L-glutamate => L-Glutamate + 4-Hydroxy-2-oxoglutarate  (cytosol)
   Genes: Cyan7822_4839 or Cyan7822_0269

2. 10-Formyltetrahydrofolate:L-glutamate ligase (ADP-forming), EC 6.3.2.17
   L-Glutamate + ATP + 10-Formyltetrahydrofolate => H+ + ADP + Phosphate + 10-Formyl-THF-L-glutamate  (cytosol)
   Genes: Cyan7822_2334

3. glutamate-5-semialdehyde dehydrogenase, EC 1.2.1.41
   NADH + L-Glutamyl 5-phosphate => NAD + Phosphate + L-Glutamate5-semialdehyde  (cytosol)
   Genes: (Cyan7822_5466) or (Cyan7822_5491)

4. D1-pyrroline-5-carboxylate dehydrogenase, mitochondrial, EC 1.5.1.12
   H2O + NADP + L-Glutamate5-semialdehyde => L-Glutamate + 2 H+ + NADPH  (cytosol)
   Genes: Cyan7822_5404

5. Carbonic acid hydro-lyase, EC 4.2.1.1
   H+ + H2CO3 <=> H2O + CO2  (carboxysome)
   Genes: Cyan7822_1050 or Cyan7822_4951 or Cyan7822_1422

6. citrate hydro-lyase, EC 4.2.1.3
   Citrate <=> Isocitrate  (cytosol)
   Genes: Cyan7822_0752

7. cytosine 5-methyltransferase, EC 2.1.1.37
   S-Adenosyl-L-methionine + Cytosine <=> H+ + S-Adenosyl-homocysteine + 5-Methylcytosine  (cytosol)
   Genes: Cyan7822_2344 or Cyan7822_3972

8. precorrin-6Y C5,15-methyltransferase (decarboxylating), EC 2.1.1.132
   2 S-Adenosyl-L-methionine + Cobalt-precorrin 6B <=> H+ + CO2 + 2 S-Adenosyl-homocysteine + Cobalt-precorrin 8  (cytosol)
   Genes: Cyan7822_2679

9. precorrin-5 C1-methyltransferase, EC 2.1.1.-
   H2O + S-Adenosyl-L-methionine + Cobalt-precorrin 5 <=> 2 H+ + S-Adenosyl-homocysteine + Acetaldehyde + Cobalt-precorrin 6  (cytosol)
   Genes: Cyan7822_2870 or Cyan7822_4910 or Cyan7822_3528 or Cyan7822_2811 or Cyan7822_5318

10. S-Adenosyl-L-methionine:tRNA (guanine-N7-)-methyltransferase, EC 2.1.1.33
   S-Adenosyl-L-methionine + tRNA guanine <=> S-Adenosyl-homocysteine + tRNA containing N7-methylguanine  (cytosol)
   Genes: Cyan7822_1380

11. S-Adenosyl-L-methionine:tRNA (guanine-N1-)-methyltransferase, EC 2.1.1.31
   S-Adenosyl-L-methionine + tRNA guanine <=> H+ + S-Adenosyl-homocysteine + tRNA containing N1-methylguanine  (cytosol)
   Genes: Cyan7822_2814

12. S-adenosyl-L-methionine:(E)-prop-1-ene-1,2,3-tricarboxylate, EC 2.1.1.144
   S-Adenosyl-L-methionine + trans-Aconitate <=> S-Adenosyl-homocysteine + (E)-3-(Methoxycarbonyl)pent-2-enedioate  (cytosol)
   Genes: Cyan7822_4844

13. Hexadecanoyl-ACP desaturase (n-C16:0ACP -> n-C16:1ACP), EC 1.14.19.2
   O2 + H+ + NADPH + hexadecanoyl-acp => 2 H2O + NADP + Hexadecenoyl-ACP  (cytosol)
   Genes: Cyan7822_5588

14. 1-hexadec-7-enoyl-sn-glycerol 3-phosphate O-acyltransferase (n-C16:1), EC 2.3.1.51
   Hexadecenoyl-ACP + 1-hexadec-9-enoyl-sn-glycerol 3-phosphate => ACP + 1,2-dihexadec-9-enoyl-sn-glycerol 3-phosphate  (cytosol)
   Genes: Cyan7822_2385

15. tetradecanoyl-ACP:[acyl-carrier-protein] transferase, EC 2.3.1.1
   CoA + Myristoyl-ACP <=> ACP + Myristoyl-CoA  (cytosol)
   Genes: Cyan7822_4461 and Cyan7822_5106

16. myristoyl-glycerol-3-phosphate O-acyltransferase, EC 2.3.1.15
   Glycerol-3-phosphate + Myristoyl-CoA => CoA + 1-tetradecanoyl-sn-glycerol 3-phosphate  (cytosol)
   Genes: Cyan7822_2740 and Cyan7822_4015

17. 1-tetradecanoyl-sn-glycerol 3-phosphate O-acyltransferase (n-C14:0), EC 2.3.1.51
   Myristoyl-ACP + 1-tetradecanoyl-sn-glycerol 3-phosphate => ACP + 1,2-ditetradecanoyl-sn-glycerol 3-phosphate  (cytosol)
   Genes: Cyan7822_2385

18. UDP-2,3-bis(3-hydroxytetradecanoyl)glucosamine  acyl transferase
   H+ + ACP + UDP-2,3-bis(3-hydroxytetradecanoyl)glucosamine <=> HMA + UDP-3-O-(beta-hydroxymyristoyl)-D-glucosamine  (cytosol)
   Genes: Cyan7822_2191

19. CDP-diacylglycerol synthetase (n-C14:0), EC 2.7.7.41
   CTP + 1,2-ditetradecanoyl-sn-glycerol 3-phosphate <=> PPi + CDP-1,2-ditetradecanoylglycerol  (cytosol)
   Genes: Cyan7822_0104

20. Phosphatidylglycerol synthase (n-C14:0), EC 2.7.8.5
   Glycerol-3-phosphate + CDP-1,2-ditetradecanoylglycerol <=> CMP + Phosphatidylglycerophosphate ditetradecanoyl  (cytosol)
   Genes: Cyan7822_0606

21. phosphatidylglycerol phosphate phosphatase (n-C14:0), EC 3.1.3.27
   H2O + Phosphatidylglycerophosphate ditetradecanoyl => H+ + Phosphate + Phosphatidylglycerol ditetradecanoyl  (cytosol)
   Genes: Cyan7822_4476

22. Biomass Formation Dark Phase
   30 H2O + 0.01592 NAD + 0.0005083 NADH + 30.1208 ATP + 0.001715 AMP + 1.286e-05 NADP + 0.0007349 NADPH + 0.14358 L-Alanyl-tRNA + 0.0727646 Asn-tRNA(Asn) + 0.0742772 L-Aspartyl-tRNA(Asp) + 0.120776 UTP + 0.01531 UDP-glucose + 0.033728 TTP + 0.003736 Acetyl-CoA + 0.008573 CoA + 0.0504848 L-Arginyl-tRNA + 0.0765566 L-Prolyl-tRNA(Pro) + 0.001041 FAD + 0.001408 Succinyl-CoA + 0.0160947 L-Cysteinyl-tRNA(Cys) + 0.0260067 L-Methionyl-tRNA + 0.001076 10-Formyltetrahydrofolate + 0.074024 GTP + 0.001076 5-10-Methylenetetrahydrofolate + 0.0695168 Gln-tRNA(Gln) + 0.0878717 L-Glutamyl-tRNA-Glu + 0.166772 Glycyl-tRNA(Gly) + 0.118381 L-Seryl-tRNA(Ser) + 0.0942921 L-Threonyl-tRNA(Thr) + 0.0238794 L-Histidyl-tRNA(His) + 0.074024 CTP + 0.000108673 1,2-Diacyl-3-beta-D-galactosyl-sn-glycerol (n-C14) + 2.2416e-05 Digalactosyl-diacylglycerol(n-C14) + 0.000999789 1,2-Diacyl-3-beta-D-galactosyl-sn-glycerol (n-C16) + 0.000206227 Digalactosyl-diacylglycerol(n-C16) + 0.000152142 1,2-Diacyl-3-beta-D-galactosyl-sn-glycerol (n-C16:1) + 3.13824e-05 Digalactosyl-diacylglycerol(n-C16:1) + 2.17345e-05 1,2-Diacyl-3-beta-D-galactosyl-sn-glycerol (n-C18:0) + 4.4832e-06 Digalactosyl-diacylglycerol(n-C18:0) + 8.69382e-05 1,2-Diacyl-3-beta-D-galactosyl-sn-glycerol (n-C18:1) + 1.79328e-05 Digalactosyl-diacylglycerol(n-C18:1) + 0.000108673 1,2-Diacyl-3-beta-D-galactosyl-sn-glycerol (n-C18:2) + 2.2416e-05 Digalactosyl-diacylglycerol(n-C18:2) + 0.000695505 1,2-Diacyl-3-beta-D-galactosyl-sn-glycerol (n-C18:3) + 0.000143462 Digalactosyl-diacylglycerol(n-C18:3) + 2.97684e-05 Phosphatidylglycerol (dioctadec-9-12-dienoyl, n-C18:2) + 0.000190518 Phosphatidylglycerol (dioctadec-9-12-15-trienoyl, n-C18:3) + 2.97684e-05 Phosphatidylglycerol ditetradecanoyl + 0.00027387 Phosphatidylglycerol dihexadecanoyl + 4.16758e-05 Phosphatidylglycerol dihexadec-9-enoyl + 5.95369e-06 Phosphatidylglycerol dioctadecanoyl + 2.38147e-05 Phosphatidylglycerol dioctadec-11-enoyl + 0.0746985 L-Lysyl-tRNA + 0.292671 dTDP-rhamnose + 0.000580869 Chlorophyll a + 0.000308517 (3Z)-Phycocyanobilin + 0.033728 dATP + 0.020672 dGTP + 0.020672 dCTP + 0.4114 Glycogen + 0.0354079 L-Tyrosyl-tRNA(Tyr) + 0.0488713 L-Phenylalanyl-tRNA(Phe) + 0.013654 L-Tryptophanyl-tRNA(Trp) + 0.111643 L-Isoleucyl-tRNA(Ile) + 0.164565 L-Leucyl-tRNA + 0.101207 L-Valyl-tRNA(Val) + 0.000657139 beta-Carotene + 0.000310088 Zeaxanthin + 0.000232391 (3R,2'S)-Myxol 2'-(2,4-di-O-methyl-alpha-L-fucoside) + 0.08798 Cyanophycin dimer + 1.84708e-05 Sulfoquinovosyldiacylglycerol (n-C14:0) + 0.000169931 Sulfoquinovosyldiacylglycerol (n-C16:0) + 2.58591e-05 Sulfoquinovosyldiacylglycerol (n-C16:1) + 3.69415e-06 Sulfoquinovosyldiacylglycerol (n-C18:0) + 1.47766e-05 Sulfoquinovosyldiacylglycerol (n-C18:1) + 1.84708e-05 Sulfoquinovosyldiacylglycerol (n-C18:2) + 0.000118213 Sulfoquinovosyldiacylglycerol (n-C18:3) + 0.000320229 Echinenone => 30 ADP + 30 Phosphate + 0.14358 tRNA(Ala) + 0.0727646 tRNA(Asn) + 0.0742772 tRNA(Asp) + 0.0504848 tRNA(Arg) + 0.0765566 tRNA(Pro) + 0.0160947 tRNA(Cys) + 0.0260067 tRNA(Met) + 0.0695168 tRNA(Gln) + 0.0878717 tRNA-Glu + 0.166772 tRNA(Gly) + 0.118381 tRNA(Ser) + 0.0942921 tRNA(Thr) + 0.0238794 tRNA(His) + 0.0746985 tRNA(Lys) + 0.0354079 tRNA(Tyr) + 0.0488713 tRNA(Phe) + 0.013654 tRNA(Trp) + 0.111643 tRNA(Ile) + 0.164565 tRNA(Leu) + 0.101207 tRNA(Val)  (cytosol)

23. Lysyl-tRNA synthetase, EC 6.1.1.6
   ATP + L-Lysine + tRNA(Lys) => PPi + AMP + L-Lysyl-tRNA  (cytosol)
   Genes: Cyan7822_3320

24. Biomass Formation Dark Phase
   30 H2O + 0.01592 NAD + 0.0005083 NADH + 30.1208 ATP + 0.001715 AMP + 1.286e-05 NADP + 0.0007349 NADPH + 0.273906 L-Alanyl-tRNA + 0.138812 Asn-tRNA(Asn) + 0.141698 L-Aspartyl-tRNA(Asp) + 0.120776 UTP + 0.01531 UDP-glucose + 0.033728 TTP + 0.003736 Acetyl-CoA + 0.008573 CoA + 0.0963094 L-Arginyl-tRNA + 0.146046 L-Prolyl-tRNA(Pro) + 0.001041 FAD + 0.001408 Succinyl-CoA + 0.0307037 L-Cysteinyl-tRNA(Cys) + 0.0496129 L-Methionyl-tRNA + 0.001076 10-Formyltetrahydrofolate + 0.074024 GTP + 0.001076 5-10-Methylenetetrahydrofolate + 0.132617 Gln-tRNA(Gln) + 0.167632 L-Glutamyl-tRNA-Glu + 0.318149 Glycyl-tRNA(Gly) + 0.225835 L-Seryl-tRNA(Ser) + 0.17988 L-Threonyl-tRNA(Thr) + 0.0455546 L-Histidyl-tRNA(His) + 0.074024 CTP + 0.000108673 1,2-Diacyl-3-beta-D-galactosyl-sn-glycerol (n-C14) + 2.2416e-05 Digalactosyl-diacylglycerol(n-C14) + 0.000999789 1,2-Diacyl-3-beta-D-galactosyl-sn-glycerol (n-C16) + 0.000206227 Digalactosyl-diacylglycerol(n-C16) + 0.000152142 1,2-Diacyl-3-beta-D-galactosyl-sn-glycerol (n-C16:1) + 3.13824e-05 Digalactosyl-diacylglycerol(n-C16:1) + 2.17345e-05 1,2-Diacyl-3-beta-D-galactosyl-sn-glycerol (n-C18:0) + 4.4832e-06 Digalactosyl-diacylglycerol(n-C18:0) + 8.69382e-05 1,2-Diacyl-3-beta-D-galactosyl-sn-glycerol (n-C18:1) + 1.79328e-05 Digalactosyl-diacylglycerol(n-C18:1) + 0.000108673 1,2-Diacyl-3-beta-D-galactosyl-sn-glycerol (n-C18:2) + 2.2416e-05 Digalactosyl-diacylglycerol(n-C18:2) + 0.000695505 1,2-Diacyl-3-beta-D-galactosyl-sn-glycerol (n-C18:3) + 0.000143462 Digalactosyl-diacylglycerol(n-C18:3) + 2.97684e-05 Phosphatidylglycerol (dioctadec-9-12-dienoyl, n-C18:2) + 0.000190518 Phosphatidylglycerol (dioctadec-9-12-15-trienoyl, n-C18:3) + 2.97684e-05 Phosphatidylglycerol ditetradecanoyl + 0.00027387 Phosphatidylglycerol dihexadecanoyl + 4.16758e-05 Phosphatidylglycerol dihexadec-9-enoyl + 5.95369e-06 Phosphatidylglycerol dioctadecanoyl + 2.38147e-05 Phosphatidylglycerol dioctadec-11-enoyl + 0.142502 L-Lysyl-tRNA + 0.292671 dTDP-rhamnose + 0.00119755 Chlorophyll a + 0.000911914 (3Z)-Phycocyanobilin + 0.033728 dATP + 0.020672 dGTP + 0.020672 dCTP + 0.4114 Glycogen + 0.0675473 L-Tyrosyl-tRNA(Tyr) + 0.0932313 L-Phenylalanyl-tRNA(Phe) + 0.0260477 L-Tryptophanyl-tRNA(Trp) + 0.21298 L-Isoleucyl-tRNA(Ile) + 0.31394 L-Leucyl-tRNA + 0.193071 L-Valyl-tRNA(Val) + 0.000864265 beta-Carotene + 0.000407825 Zeaxanthin + 0.000305639 (3R,2'S)-Myxol 2'-(2,4-di-O-methyl-alpha-L-fucoside) + 0.08798 Cyanophycin dimer + 1.84708e-05 Sulfoquinovosyldiacylglycerol (n-C14:0) + 0.000169931 Sulfoquinovosyldiacylglycerol (n-C16:0) + 2.58591e-05 Sulfoquinovosyldiacylglycerol (n-C16:1) + 3.69415e-06 Sulfoquinovosyldiacylglycerol (n-C18:0) + 1.47766e-05 Sulfoquinovosyldiacylglycerol (n-C18:1) + 1.84708e-05 Sulfoquinovosyldiacylglycerol (n-C18:2) + 0.000118213 Sulfoquinovosyldiacylglycerol (n-C18:3) + 0.000421163 Echinenone => 30 ADP + 30 Phosphate + 0.273906 tRNA(Ala) + 0.138812 tRNA(Asn) + 0.141698 tRNA(Asp) + 0.0963094 tRNA(Arg) + 0.146046 tRNA(Pro) + 0.0307037 tRNA(Cys) + 0.0496129 tRNA(Met) + 0.132617 tRNA(Gln) + 0.167632 tRNA-Glu + 0.318149 tRNA(Gly) + 0.225835 tRNA(Ser) + 0.17988 tRNA(Thr) + 0.0455546 tRNA(His) + 0.142502 tRNA(Lys) + 0.0675473 tRNA(Tyr) + 0.0932313 tRNA(Phe) + 0.0260477 tRNA(Trp) + 0.21298 tRNA(Ile) + 0.31394 tRNA(Leu) + 0.193071 tRNA(Val)  (cytosol)

25. Biomass Formation Light Phase
   30 H2O + 0.01592 NAD + 0.0005083 NADH + 30.1208 ATP + 0.001715 AMP + 1.286e-05 NADP + 0.0007349 NADPH + 0.14358 L-Alanyl-tRNA + 0.0727646 Asn-tRNA(Asn) + 0.0742772 L-Aspartyl-tRNA(Asp) + 0.120776 UTP + 0.01531 UDP-glucose + 0.033728 TTP + 0.003736 Acetyl-CoA + 0.008573 CoA + 0.0504848 L-Arginyl-tRNA + 0.0765566 L-Prolyl-tRNA(Pro) + 0.001041 FAD + 0.001408 Succinyl-CoA + 0.0160947 L-Cysteinyl-tRNA(Cys) + 0.0260067 L-Methionyl-tRNA + 0.001076 10-Formyltetrahydrofolate + 0.074024 GTP + 0.001076 5-10-Methylenetetrahydrofolate + 0.0695168 Gln-tRNA(Gln) + 0.0878717 L-Glutamyl-tRNA-Glu + 0.166772 Glycyl-tRNA(Gly) + 0.118381 L-Seryl-tRNA(Ser) + 0.0942921 L-Threonyl-tRNA(Thr) + 0.0238794 L-Histidyl-tRNA(His) + 0.074024 CTP + 0.000108673 1,2-Diacyl-3-beta-D-galactosyl-sn-glycerol (n-C14) + 2.2416e-05 Digalactosyl-diacylglycerol(n-C14) + 0.000999789 1,2-Diacyl-3-beta-D-galactosyl-sn-glycerol (n-C16) + 0.000206227 Digalactosyl-diacylglycerol(n-C16) + 0.000152142 1,2-Diacyl-3-beta-D-galactosyl-sn-glycerol (n-C16:1) + 3.13824e-05 Digalactosyl-diacylglycerol(n-C16:1) + 2.17345e-05 1,2-Diacyl-3-beta-D-galactosyl-sn-glycerol (n-C18:0) + 4.4832e-06 Digalactosyl-diacylglycerol(n-C18:0) + 8.69382e-05 1,2-Diacyl-3-beta-D-galactosyl-sn-glycerol (n-C18:1) + 1.79328e-05 Digalactosyl-diacylglycerol(n-C18:1) + 0.000108673 1,2-Diacyl-3-beta-D-galactosyl-sn-glycerol (n-C18:2) + 2.2416e-05 Digalactosyl-diacylglycerol(n-C18:2) + 0.000695505 1,2-Diacyl-3-beta-D-galactosyl-sn-glycerol (n-C18:3) + 0.000143462 Digalactosyl-diacylglycerol(n-C18:3) + 2.97684e-05 Phosphatidylglycerol (dioctadec-9-12-dienoyl, n-C18:2) + 0.000190518 Phosphatidylglycerol (dioctadec-9-12-15-trienoyl, n-C18:3) + 2.97684e-05 Phosphatidylglycerol ditetradecanoyl + 0.00027387 Phosphatidylglycerol dihexadecanoyl + 4.16758e-05 Phosphatidylglycerol dihexadec-9-enoyl + 5.95369e-06 Phosphatidylglycerol dioctadecanoyl + 2.38147e-05 Phosphatidylglycerol dioctadec-11-enoyl + 0.0746985 L-Lysyl-tRNA + 0.292671 dTDP-rhamnose + 0.00102855 Chlorophyll a + 0.000806234 (3Z)-Phycocyanobilin + 0.033728 dATP + 0.020672 dGTP + 0.020672 dCTP + 0.4114 Glycogen + 0.0354079 L-Tyrosyl-tRNA(Tyr) + 0.0488713 L-Phenylalanyl-tRNA(Phe) + 0.013654 L-Tryptophanyl-tRNA(Trp) + 0.111643 L-Isoleucyl-tRNA(Ile) + 0.164565 L-Leucyl-tRNA + 0.101207 L-Valyl-tRNA(Val) + 0.000722704 beta-Carotene + 0.000341026 Zeaxanthin + 0.000255578 (3R,2'S)-Myxol 2'-(2,4-di-O-methyl-alpha-L-fucoside) + 0.08798 Cyanophycin dimer + 1.84708e-05 Sulfoquinovosyldiacylglycerol (n-C14:0) + 0.000169931 Sulfoquinovosyldiacylglycerol (n-C16:0) + 2.58591e-05 Sulfoquinovosyldiacylglycerol (n-C16:1) + 3.69415e-06 Sulfoquinovosyldiacylglycerol (n-C18:0) + 1.47766e-05 Sulfoquinovosyldiacylglycerol (n-C18:1) + 1.84708e-05 Sulfoquinovosyldiacylglycerol (n-C18:2) + 0.000118213 Sulfoquinovosyldiacylglycerol (n-C18:3) + 0.000352179 Echinenone => 30 ADP + 30 Phosphate + 0.14358 tRNA(Ala) + 0.0727646 tRNA(Asn) + 0.0742772 tRNA(Asp) + 0.0504848 tRNA(Arg) + 0.0765566 tRNA(Pro) + 0.0160947 tRNA(Cys) + 0.0260067 tRNA(Met) + 0.0695168 tRNA(Gln) + 0.0878717 tRNA-Glu + 0.166772 tRNA(Gly) + 0.118381 tRNA(Ser) + 0.0942921 tRNA(Thr) + 0.0238794 tRNA(His) + 0.0746985 tRNA(Lys) + 0.0354079 tRNA(Tyr) + 0.0488713 tRNA(Phe) + 0.013654 tRNA(Trp) + 0.111643 tRNA(Ile) + 0.164565 tRNA(Leu) + 0.101207 tRNA(Val)  (cytosol)

26. Biomass Formation Light Phase
   30 H2O + 0.01592 NAD + 0.0005083 NADH + 30.1208 ATP + 0.001715 AMP + 1.286e-05 NADP + 0.0007349 NADPH + 0.273906 L-Alanyl-tRNA + 0.138812 Asn-tRNA(Asn) + 0.141698 L-Aspartyl-tRNA(Asp) + 0.120776 UTP + 0.01531 UDP-glucose + 0.033728 TTP + 0.003736 Acetyl-CoA + 0.008573 CoA + 0.0963094 L-Arginyl-tRNA + 0.146046 L-Prolyl-tRNA(Pro) + 0.001041 FAD + 0.001408 Succinyl-CoA + 0.0307037 L-Cysteinyl-tRNA(Cys) + 0.0496129 L-Methionyl-tRNA + 0.001076 10-Formyltetrahydrofolate + 0.074024 GTP + 0.001076 5-10-Methylenetetrahydrofolate + 0.132617 Gln-tRNA(Gln) + 0.167632 L-Glutamyl-tRNA-Glu + 0.318149 Glycyl-tRNA(Gly) + 0.225835 L-Seryl-tRNA(Ser) + 0.17988 L-Threonyl-tRNA(Thr) + 0.0455546 L-Histidyl-tRNA(His) + 0.074024 CTP + 0.000108673 1,2-Diacyl-3-beta-D-galactosyl-sn-glycerol (n-C14) + 2.2416e-05 Digalactosyl-diacylglycerol(n-C14) + 0.000999789 1,2-Diacyl-3-beta-D-galactosyl-sn-glycerol (n-C16) + 0.000206227 Digalactosyl-diacylglycerol(n-C16) + 0.000152142 1,2-Diacyl-3-beta-D-galactosyl-sn-glycerol (n-C16:1) + 3.13824e-05 Digalactosyl-diacylglycerol(n-C16:1) + 2.17345e-05 1,2-Diacyl-3-beta-D-galactosyl-sn-glycerol (n-C18:0) + 4.4832e-06 Digalactosyl-diacylglycerol(n-C18:0) + 8.69382e-05 1,2-Diacyl-3-beta-D-galactosyl-sn-glycerol (n-C18:1) + 1.79328e-05 Digalactosyl-diacylglycerol(n-C18:1) + 0.000108673 1,2-Diacyl-3-beta-D-galactosyl-sn-glycerol (n-C18:2) + 2.2416e-05 Digalactosyl-diacylglycerol(n-C18:2) + 0.000695505 1,2-Diacyl-3-beta-D-galactosyl-sn-glycerol (n-C18:3) + 0.000143462 Digalactosyl-diacylglycerol(n-C18:3) + 2.97684e-05 Phosphatidylglycerol (dioctadec-9-12-dienoyl, n-C18:2) + 0.000190518 Phosphatidylglycerol (dioctadec-9-12-15-trienoyl, n-C18:3) + 2.97684e-05 Phosphatidylglycerol ditetradecanoyl + 0.00027387 Phosphatidylglycerol dihexadecanoyl + 4.16758e-05 Phosphatidylglycerol dihexadec-9-enoyl + 5.95369e-06 Phosphatidylglycerol dioctadecanoyl + 2.38147e-05 Phosphatidylglycerol dioctadec-11-enoyl + 0.142502 L-Lysyl-tRNA + 0.292671 dTDP-rhamnose + 0.00196981 Chlorophyll a + 0.00144372 (3Z)-Phycocyanobilin + 0.033728 dATP + 0.020672 dGTP + 0.020672 dCTP + 0.4114 Glycogen + 0.0675473 L-Tyrosyl-tRNA(Tyr) + 0.0932313 L-Phenylalanyl-tRNA(Phe) + 0.0260477 L-Tryptophanyl-tRNA(Trp) + 0.21298 L-Isoleucyl-tRNA(Ile) + 0.31394 L-Leucyl-tRNA + 0.193071 L-Valyl-tRNA(Val) + 0.000961122 beta-Carotene + 0.00045353 Zeaxanthin + 0.000339892 (3R,2'S)-Myxol 2'-(2,4-di-O-methyl-alpha-L-fucoside) + 0.08798 Cyanophycin dimer + 1.84708e-05 Sulfoquinovosyldiacylglycerol (n-C14:0) + 0.000169931 Sulfoquinovosyldiacylglycerol (n-C16:0) + 2.58591e-05 Sulfoquinovosyldiacylglycerol (n-C16:1) + 3.69415e-06 Sulfoquinovosyldiacylglycerol (n-C18:0) + 1.47766e-05 Sulfoquinovosyldiacylglycerol (n-C18:1) + 1.84708e-05 Sulfoquinovosyldiacylglycerol (n-C18:2) + 0.000118213 Sulfoquinovosyldiacylglycerol (n-C18:3) + 0.000468362 Echinenone => 30 ADP + 30 Phosphate + 0.273906 tRNA(Ala) + 0.138812 tRNA(Asn) + 0.141698 tRNA(Asp) + 0.0963094 tRNA(Arg) + 0.146046 tRNA(Pro) + 0.0307037 tRNA(Cys) + 0.0496129 tRNA(Met) + 0.132617 tRNA(Gln) + 0.167632 tRNA-Glu + 0.318149 tRNA(Gly) + 0.225835 tRNA(Ser) + 0.17988 tRNA(Thr) + 0.0455546 tRNA(His) + 0.142502 tRNA(Lys) + 0.0675473 tRNA(Tyr) + 0.0932313 tRNA(Phe) + 0.0260477 tRNA(Trp) + 0.21298 tRNA(Ile) + 0.31394 tRNA(Leu) + 0.193071 tRNA(Val)  (cytosol)

27. Phosphatidate phosphatase (n-C14:0), EC 3.1.3.4
   H2O + 1,2-ditetradecanoyl-sn-glycerol 3-phosphate => H+ + Phosphate + 1,2-Diacyl-sn-glycerol ditetradecanoyl  (cytosol)
   Genes: Cyan7822_0383

28. Galactosyltransferase (n-C14:0), EC 2.4.1.6
   UDP-galactose + 1,2-Diacyl-sn-glycerol ditetradecanoyl => H+ + UDP + 1,2-Diacyl-3-beta-D-galactosyl-sn-glycerol (n-C14)  (cytosol)
   Genes: Cyan7822_2203

29. Digalactosyldiacylglycerol synthase (n-C14:0), EC 2.4.1.241
   UDP-galactose + 1,2-Diacyl-3-beta-D-galactosyl-sn-glycerol (n-C14) => UDP + Digalactosyl-diacylglycerol(n-C14)  (cytosol)
   Genes: Cyan7822_2203

30. diacylglycerol kinase (n-C14:0), EC 2.7.1.107
   ATP + 1,2-Diacyl-sn-glycerol ditetradecanoyl => ADP + 1,2-ditetradecanoyl-sn-glycerol 3-phosphate  (cytosol)
   Genes: Cyan7822_5561

31. Sulfoquinovosyltransferase (n-C14:0), EC 2.4.1.-
   H2O + UDP-6-sulfoquinovose + 1,2-Diacyl-sn-glycerol ditetradecanoyl => H+ + UDP + Sulfoquinovosyldiacylglycerol (n-C14:0)  (cytosol)
   Genes: Cyan7822_3817

32. myristoyl-1-acylglycerol-3-phosphate O-acyltransferase, EC 2.3.1.51
   1-tetradecanoyl-sn-glycerol 3-phosphate + Myristoyl-CoA => CoA + 1,2-ditetradecanoyl-sn-glycerol 3-phosphate  (cytosol)
   Genes: Cyan7822_2385

33. Lysophospholipase L1 (2-acylglycerophosphotidate, n-C14:0) (periplasm), EC 3.1.1.5
   H2O + 1-tetradecanoyl-sn-glycerol 3-phosphate <=> H+ + Glycerol-3-phosphate + Myristic acid  (cytosol)
   Genes: Cyan7822_5079

34. glycerol-3-phosphate acyltransferase (C18:2), EC 2.3.1.15
   Glycerol-3-phosphate + Octadecynoyl-ACP => ACP + 1-octadec-9-12-dienoyl-sn-glycerol 3-phosphate  (cytosol)
   Genes: Cyan7822_4015

35. Linoleoyl-G3P O-acyltransferase (n-C18:2), EC 2.3.1.51
   Octadecynoyl-ACP + 1-octadec-9-12-dienoyl-sn-glycerol 3-phosphate => ACP + 1,2-dioctadec-9-12-dienoyl-sn-glycerol 3-phosphate  (cytosol)
   Genes: Cyan7822_2385

36. CDP-diacylglycerol synthetase (n-C18:2), EC 2.7.7.41
   1,2-dioctadec-9-12-dienoyl-sn-glycerol 3-phosphate + CTP => PPi + CDP-1,2-dioctadec-9-12-dienoylglycerol  (cytosol)
   Genes: Cyan7822_0104

37. Phosphatidylglycerol synthase (n-C16:0), EC 2.7.8.5
   Glycerol-3-phosphate + CDP-1,2-dioctadec-9-12-dienoylglycerol => Phosphatidylglycerophosphate (dioctadec-9-12-dienoyl, n-C18:2) + CMP  (cytosol)
   Genes: Cyan7822_0606

38. phosphatidylglycerol phosphate phosphatase (n-C18:2), EC 3.1.3.27
   H2O + Phosphatidylglycerophosphate (dioctadec-9-12-dienoyl, n-C18:2) => H+ + Phosphate + Phosphatidylglycerol (dioctadec-9-12-dienoyl, n-C18:2)  (cytosol)
   Genes: Cyan7822_4476

39. Phosphatidate phosphatase (n-C18:2), EC 3.1.3.4
   H2O + 1,2-dioctadec-9-12-dienoyl-sn-glycerol 3-phosphate => H+ + Phosphate + cp_DLiGl  (cytosol)
   Genes: Cyan7822_0383

40. diacylglycerol kinase (n-C18:2), EC 2.7.1.107
   ATP + cp_DLiGl => ADP + 1,2-dioctadec-9-12-dienoyl-sn-glycerol 3-phosphate  (cytosol)
   Genes: Cyan7822_5561

41. Galactosyltransferase (n-C18:2), EC 2.4.1.6
   UDP-galactose + cp_DLiGl => H+ + UDP + 1,2-Diacyl-3-beta-D-galactosyl-sn-glycerol (n-C18:2)  (cytosol)
   Genes: Cyan7822_2203

42. Digalactosyldiacylglycerol synthase (n-C18:2), EC 2.4.1.241
   UDP-galactose + 1,2-Diacyl-3-beta-D-galactosyl-sn-glycerol (n-C18:2) => UDP + Digalactosyl-diacylglycerol(n-C18:2)  (cytosol)
   Genes: Cyan7822_2203

43. Sulfoquinovosyltransferase (n-C18:2), EC 2.4.1.-
   H2O + UDP-6-sulfoquinovose + cp_DLiGl => H+ + UDP + Sulfoquinovosyldiacylglycerol (n-C18:2)  (cytosol)
   Genes: Cyan7822_3817

44. glycerol-3-phosphate acyltransferase (C18:3), EC 2.3.1.15
   Glycerol-3-phosphate + alpha-Linolenoyl-ACP => ACP + 1-octadec-9-12-15-trienoyl-sn-glycerol 3-phosphate  (cytosol)
   Genes: Cyan7822_4015

45. Linolenoyl-G3P O-acyltransferase (n-C18:3), EC 2.3.1.51
   alpha-Linolenoyl-ACP + 1-octadec-9-12-15-trienoyl-sn-glycerol 3-phosphate => ACP + 1,2-dioctadec-9-12-15-trienoyl-sn-glycerol 3-phosphate  (cytosol)
   Genes: Cyan7822_2385

46. CDP-diacylglycerol synthetase (n-C18:3), EC 2.7.7.41
   1,2-dioctadec-9-12-15-trienoyl-sn-glycerol 3-phosphate + CTP => PPi + CDP-1,2-dioctadec-9-12-15-trienoylglycerol  (cytosol)
   Genes: Cyan7822_0104

47. Phosphatidylglycerol synthase (n-C16:0), EC 2.7.8.5
   Glycerol-3-phosphate + CDP-1,2-dioctadec-9-12-15-trienoylglycerol => Phosphatidylglycerophosphate (dioctadec-9-12-15-trienoyl, n-C18:3) + CMP  (cytosol)
   Genes: Cyan7822_0606

48. phosphatidylglycerol phosphate phosphatase (n-C18:3), EC 3.1.3.27
   H2O + Phosphatidylglycerophosphate (dioctadec-9-12-15-trienoyl, n-C18:3) => H+ + Phosphate + Phosphatidylglycerol (dioctadec-9-12-15-trienoyl, n-C18:3)  (cytosol)
   Genes: Cyan7822_4476

49. Phosphatidate phosphatase (n-C18:3), EC 3.1.3.4
   H2O + 1,2-dioctadec-9-12-15-trienoyl-sn-glycerol 3-phosphate => H+ + Phosphate + cp_DaLGl  (cytosol)
   Genes: Cyan7822_0383

50. diacylglycerol kinase (n-C18:3), EC 2.7.1.107
   ATP + cp_DaLGl => ADP + 1,2-dioctadec-9-12-15-trienoyl-sn-glycerol 3-phosphate  (cytosol)
   Genes: Cyan7822_5561

51. Galactosyltransferase (n-C18:3), EC 2.4.1.6
   UDP-galactose + cp_DaLGl => H+ + UDP + 1,2-Diacyl-3-beta-D-galactosyl-sn-glycerol (n-C18:3)  (cytosol)
   Genes: Cyan7822_2203

52. Digalactosyldiacylglycerol synthase (n-C18:3), EC 2.4.1.241
   UDP-galactose + 1,2-Diacyl-3-beta-D-galactosyl-sn-glycerol (n-C18:3) => UDP + Digalactosyl-diacylglycerol(n-C18:3)  (cytosol)
   Genes: Cyan7822_2203

53. Sulfoquinovosyltransferase (n-C18:3), EC 2.4.1.-
   H2O + UDP-6-sulfoquinovose + cp_DaLGl => H+ + UDP + Sulfoquinovosyldiacylglycerol (n-C18:3)  (cytosol)
   Genes: Cyan7822_3817

54. glycerol-3-phosphate acyltransferase (C14:0), EC 2.3.1.15
   Myristoyl-ACP + Glycerol-3-phosphate => ACP + 1-tetradecanoyl-sn-glycerol 3-phosphate  (cytosol)
   Genes: Cyan7822_4015

55. glycerol-3-phosphate acyltransferase (C16:0), EC 2.3.1.15
   hexadecanoyl-acp + Glycerol-3-phosphate => ACP + 1-hexadecanoyl-sn-glycerol 3-phosphate  (cytosol)
   Genes: Cyan7822_4015

56. 1-hexadecanoyl-sn-glycerol 3-phosphate O-acyltransferase (n-C16:0), EC 2.3.1.51
   hexadecanoyl-acp + 1-hexadecanoyl-sn-glycerol 3-phosphate => ACP + 1,2-dihexadecanoyl-sn-glycerol 3-phosphate  (cytosol)
   Genes: Cyan7822_2385

57. CDP-diacylglycerol synthetase (n-C16:0), EC 2.7.7.41
   CTP + 1,2-dihexadecanoyl-sn-glycerol 3-phosphate => PPi + CDP-1,2-dihexadecanoylglycerol  (cytosol)
   Genes: Cyan7822_0104

58. Phosphatidylglycerol synthase (n-C16:0), EC 2.7.8.5
   Glycerol-3-phosphate + CDP-1,2-dihexadecanoylglycerol => CMP + Phosphatidylglycerophosphate dihexadecanoyl  (cytosol)
   Genes: Cyan7822_0606

59. phosphatidylglycerol phosphate phosphatase (n-C16:0), EC 3.1.3.27
   H2O + Phosphatidylglycerophosphate dihexadecanoyl => H+ + Phosphate + Phosphatidylglycerol dihexadecanoyl  (cytosol)
   Genes: Cyan7822_4476

60. Phosphatidate phosphatase (n-C16:0), EC 3.1.3.4
   H2O + 1,2-dihexadecanoyl-sn-glycerol 3-phosphate => H+ + Phosphate + 1,2-Diacyl-sn-glycerol dihexadecanoyl  (cytosol)
   Genes: Cyan7822_0383

61. Galactosyltransferase (n-C16:0), EC 2.4.1.6
   UDP-galactose + 1,2-Diacyl-sn-glycerol dihexadecanoyl => H+ + UDP + 1,2-Diacyl-3-beta-D-galactosyl-sn-glycerol (n-C16)  (cytosol)
   Genes: Cyan7822_2203

62. Digalactosyldiacylglycerol synthase (n-C16:0), EC 2.4.1.241
   UDP-galactose + 1,2-Diacyl-3-beta-D-galactosyl-sn-glycerol (n-C16) => UDP + Digalactosyl-diacylglycerol(n-C16)  (cytosol)
   Genes: Cyan7822_2203

63. diacylglycerol kinase (n-C16:0), EC 2.7.1.107
   ATP + 1,2-Diacyl-sn-glycerol dihexadecanoyl => ADP + 1,2-dihexadecanoyl-sn-glycerol 3-phosphate  (cytosol)
   Genes: Cyan7822_5561

64. Sulfoquinovosyltransferase (n-C16:0), EC 2.4.1.-
   H2O + UDP-6-sulfoquinovose + 1,2-Diacyl-sn-glycerol dihexadecanoyl => H+ + UDP + Sulfoquinovosyldiacylglycerol (n-C16:0)  (cytosol)
   Genes: Cyan7822_3817

65. Lysophospholipase L1 (2-acylglycerophosphotidate, n-C16:0) (periplasm), EC 3.1.1.5
   H2O + 1-hexadecanoyl-sn-glycerol 3-phosphate <=> H+ + Glycerol-3-phosphate + Palmitate  (cytosol)
   Genes: Cyan7822_5079

66. glycerol-3-phosphate acyltransferase (C16:1), EC 2.3.1.15
   Hexadecenoyl-ACP + Glycerol-3-phosphate => ACP + 1-hexadec-9-enoyl-sn-glycerol 3-phosphate  (cytosol)
   Genes: Cyan7822_4015

67. Lysophospholipase L1 (2-acylglycerophosphotidate, n-C16:1) (periplasm), EC 3.1.1.5
   H2O + 1-hexadec-9-enoyl-sn-glycerol 3-phosphate <=> H+ + Glycerol-3-phosphate + hexadecenoate  (cytosol)
   Genes: Cyan7822_5079

68. glycerol-3-phosphate acyltransferase (C18:0), EC 2.3.1.15
   Stearoyl-[acyl-carrier protein] + Glycerol-3-phosphate => ACP + 1-octadecanoyl-sn-glycerol 3-phosphate  (cytosol)
   Genes: Cyan7822_4015

69. 1-octadecanoyl-sn-glycerol 3-phosphate O-acyltransferase (n-C18:0), EC 2.3.1.51
   Stearoyl-[acyl-carrier protein] + 1-octadecanoyl-sn-glycerol 3-phosphate => ACP + 1,2-dioctadecanoyl-sn-glycerol 3-phosphate  (cytosol)
   Genes: Cyan7822_2385

70. CDP-diacylglycerol synthetase (n-C18:0), EC 2.7.7.41
   CTP + 1,2-dioctadecanoyl-sn-glycerol 3-phosphate => PPi + CDP-1,2-dioctadecanoylglycerol  (cytosol)
   Genes: Cyan7822_0104

71. Phosphatidylglycerol synthase (n-C18:0), EC 2.7.8.5
   Glycerol-3-phosphate + CDP-1,2-dioctadecanoylglycerol => CMP + Phosphatidylglycerophosphate dioctadecanoyl  (cytosol)
   Genes: Cyan7822_0606

72. phosphatidylglycerol phosphate phosphatase (n-C18:0), EC 3.1.3.27
   H2O + Phosphatidylglycerophosphate dioctadecanoyl => H+ + Phosphate + Phosphatidylglycerol dioctadecanoyl  (cytosol)
   Genes: Cyan7822_4476

73. Phosphatidate phosphatase (n-C18:0), EC 3.1.3.4
   H2O + 1,2-dioctadecanoyl-sn-glycerol 3-phosphate => H+ + Phosphate + 1,2-Diacyl-sn-glycerol dioctadecanoyl  (cytosol)
   Genes: Cyan7822_0383

74. Galactosyltransferase (n-C18:0), EC 2.4.1.6
   UDP-galactose + 1,2-Diacyl-sn-glycerol dioctadecanoyl => H+ + UDP + 1,2-Diacyl-3-beta-D-galactosyl-sn-glycerol (n-C18:0)  (cytosol)
   Genes: Cyan7822_2203

75. Digalactosyldiacylglycerol synthase (n-C18:0), EC 2.4.1.241
   UDP-galactose + 1,2-Diacyl-3-beta-D-galactosyl-sn-glycerol (n-C18:0) => UDP + Digalactosyl-diacylglycerol(n-C18:0)  (cytosol)
   Genes: Cyan7822_2203

76. diacylglycerol kinase (n-C18:0), EC 2.7.1.107
   ATP + 1,2-Diacyl-sn-glycerol dioctadecanoyl => ADP + 1,2-dioctadecanoyl-sn-glycerol 3-phosphate  (cytosol)
   Genes: Cyan7822_5561

77. Sulfoquinovosyltransferase (n-C18:0), EC 2.4.1.-
   H2O + UDP-6-sulfoquinovose + 1,2-Diacyl-sn-glycerol dioctadecanoyl => H+ + UDP + Sulfoquinovosyldiacylglycerol (n-C18:0)  (cytosol)
   Genes: Cyan7822_3817

78. Lysophospholipase L1 (2-acylglycerophosphotidate, n-C18:0) (periplasm), EC 3.1.1.5
   H2O + 1-octadecanoyl-sn-glycerol 3-phosphate <=> H+ + Glycerol-3-phosphate + ocdca  (cytosol)
   Genes: Cyan7822_5079

79. glycerol-3-phosphate acyltransferase (C18:1), EC 2.3.1.15
   Octadecenoyl-ACP + Glycerol-3-phosphate => ACP + 1-octadec-11-enoyl-sn-glycerol 3-phosphate  (cytosol)
   Genes: Cyan7822_4015

80. 1-octadec-7-enoyl-sn-glycerol 3-phosphate O-acyltransferase (n-C18:1), EC 2.3.1.51
   Octadecenoyl-ACP + 1-octadec-11-enoyl-sn-glycerol 3-phosphate => ACP + 1,2-dioctadec-11-enoyl-sn-glycerol 3-phosphate  (cytosol)
   Genes: Cyan7822_2385

81. CDP-diacylglycerol synthetase (n-C18:1), EC 2.7.7.41
   CTP + 1,2-dioctadec-11-enoyl-sn-glycerol 3-phosphate => PPi + CDP-1,2-dioctadec-11-enoylglycerol  (cytosol)
   Genes: Cyan7822_0104

82. Phosphatidylglycerol synthase (n-C18:1), EC 2.7.8.5
   Glycerol-3-phosphate + CDP-1,2-dioctadec-11-enoylglycerol => CMP + Phosphatidylglycerophosphate dioctadec-11-enoyl  (cytosol)
   Genes: Cyan7822_0606

83. phosphatidylglycerol phosphate phosphatase (n-C18:1), EC 3.1.3.27
   H2O + Phosphatidylglycerophosphate dioctadec-11-enoyl => H+ + Phosphate + Phosphatidylglycerol dioctadec-11-enoyl  (cytosol)
   Genes: Cyan7822_4476

84. cyclopropane fatty acid synthase (Phosphatidylglycerol, n-C18:0), EC 2.1.1.79
   2 S-Adenosyl-L-methionine + Phosphatidylglycerol dioctadec-11-enoyl => 2 H+ + 2 S-Adenosyl-homocysteine + cyclopropane phosphatidylglycerol dioctadec-11,12-cyclo-anoyl  (cytosol)
   Genes: Cyan7822_6097

85. Phosphatidate phosphatase (n-C18:1), EC 3.1.3.4
   H2O + 1,2-dioctadec-11-enoyl-sn-glycerol 3-phosphate => H+ + Phosphate + 1,2-Diacyl-sn-glycerol dioctadec-11-enoyl  (cytosol)
   Genes: Cyan7822_0383

86. Galactosyltransferase (n-C18:1), EC 2.4.1.6
   UDP-galactose + 1,2-Diacyl-sn-glycerol dioctadec-11-enoyl => H+ + UDP + 1,2-Diacyl-3-beta-D-galactosyl-sn-glycerol (n-C18:1)  (cytosol)
   Genes: Cyan7822_2203

87. Digalactosyldiacylglycerol synthase (n-C18:1), EC 2.4.1.241
   UDP-galactose + 1,2-Diacyl-3-beta-D-galactosyl-sn-glycerol (n-C18:1) => UDP + Digalactosyl-diacylglycerol(n-C18:1)  (cytosol)
   Genes: Cyan7822_2203

88. diacylglycerol kinase (n-C18:1), EC 2.7.1.107
   ATP + 1,2-Diacyl-sn-glycerol dioctadec-11-enoyl => ADP + 1,2-dioctadec-11-enoyl-sn-glycerol 3-phosphate  (cytosol)
   Genes: Cyan7822_5561

89. Sulfoquinovosyltransferase (n-C18:1), EC 2.4.1.-
   H2O + UDP-6-sulfoquinovose + 1,2-Diacyl-sn-glycerol dioctadec-11-enoyl => H+ + UDP + Sulfoquinovosyldiacylglycerol (n-C18:1)  (cytosol)
   Genes: Cyan7822_3817

90. Lysophospholipase L1 (2-acylglycerophosphotidate, n-C18:1) (periplasm), EC 3.1.1.5
   H2O + 1-octadec-11-enoyl-sn-glycerol 3-phosphate <=> H+ + Glycerol-3-phosphate + octadecenoate  (cytosol)
   Genes: Cyan7822_5079

91. Phosphatidylglycerol synthase (n-C16:1), EC 2.7.8.5
   Glycerol-3-phosphate + CDP-1,2-dihexadec-9-enoylglycerol => CMP + Phosphatidylglycerophosphate dihexadec-9-enoyl  (cytosol)
   Genes: Cyan7822_0606

92. phosphatidylglycerol phosphate phosphatase (n-C16:1), EC 3.1.3.27
   H2O + Phosphatidylglycerophosphate dihexadec-9-enoyl => H+ + Phosphate + Phosphatidylglycerol dihexadec-9-enoyl  (cytosol)
   Genes: Cyan7822_4476

93. cyclopropane fatty acid synthase (Phosphatidylglycerol, n-C16:0), EC 2.1.1.79
   2 S-Adenosyl-L-methionine + Phosphatidylglycerol dihexadec-9-enoyl => 2 H+ + 2 S-Adenosyl-homocysteine + cyclopropane phosphatidylglycerol dihexadec-9,10-cyclo-anoyl  (cytosol)
   Genes: Cyan7822_6097

94. Lysophospholipase L1 (2-acylglycerophosphotidate, n-C12:0) (periplasm), EC 3.1.1.5
   H2O + 1-dodecanoyl-sn-glycerol 3-phosphate <=> H+ + Glycerol-3-phosphate + ddca  (cytosol)
   Genes: Cyan7822_5079

95. Lysophospholipase L2 (2-acylglycerophosphotidate, n-C12:0), EC 3.1.1.5
   H2O + 2-dodecanoyl-sn-glycerol 3-phosphate <=> H+ + Glycerol-3-phosphate + ddca  (cytosol)
   Genes: Cyan7822_5079

96. Lysophospholipase L2 (2-acylglycerophosphotidate, n-C14:0), EC 3.1.1.5
   H2O + 2-tetradecanoyl-sn-glycerol 3-phosphate <=> H+ + Glycerol-3-phosphate + Myristic acid  (cytosol)
   Genes: Cyan7822_5079

97. Lysophospholipase L2 (2-acylglycerophosphotidate, n-C16:0), EC 3.1.1.5
   H2O + 2-hexadecanoyl-sn-glycerol 3-phosphate <=> H+ + Glycerol-3-phosphate + Palmitate  (cytosol)
   Genes: Cyan7822_5079

98. Lysophospholipase L2 (2-acylglycerophosphotidate, n-C16:1), EC 3.1.1.5
   H2O + 2-hexadec-9-enoyl-sn-glycerol 3-phosphate <=> H+ + Glycerol-3-phosphate + hexadecenoate  (cytosol)
   Genes: Cyan7822_5079

99. Lysophospholipase L2 (2-acylglycerophosphotidate, n-C18:0), EC 3.1.1.5
   H2O + 2-octadecanoyl-sn-glycerol 3-phosphate <=> H+ + Glycerol-3-phosphate + ocdca  (cytosol)
   Genes: Cyan7822_5079

100. Lysophospholipase L2 (2-acylglycerophosphotidate, n-C18:1), EC 3.1.1.5
   H2O + 2-octadec-11-enoyl-sn-glycerol 3-phosphate <=> H+ + Glycerol-3-phosphate + octadecenoate  (cytosol)
   Genes: Cyan7822_5079

101. Lysophospholipase L1 (2-acylglycerophosphoethanolamine, n-C18:1) (periplasm), EC 3.1.1.5
   H2O + L-2-Lysophosphatidylethanolamine <=> H+ + Glycerophosphoethanolamine + octadecenoate  (cytosol)
   Genes: Cyan7822_5079

102. Lysophospholipase L1 (2-acylglycerophosphoethanolamine, n-C12:0) (periplasm), EC 3.1.1.5
   H2O + 1-Acyl-sn-glycero-3-phosphoethanolamine dodecanoyl <=> H+ + Glycerophosphoethanolamine + ddca  (cytosol)
   Genes: Cyan7822_5079

103. Lysophospholipase L1 (2-acylglycerophosphoethanolamine, n-C14:0) (periplasm), EC 3.1.1.5
   H2O + 1-Acyl-sn-glycero-3-phosphoethanolamine tetradecanoyl <=> H+ + Glycerophosphoethanolamine + Myristic acid  (cytosol)
   Genes: Cyan7822_5079

104. Lysophospholipase L1 (2-acylglycerophosphoethanolamine, n-C14:1) (periplasm), EC 3.1.1.5
   H2O + 1-Acyl-sn-glycero-3-phosphoethanolamine tetradec-7-enoyl <=> H+ + Glycerophosphoethanolamine + tetradecenoate  (cytosol)
   Genes: Cyan7822_5079

105. Lysophospholipase L1 (2-acylglycerophosphoethanolamine, n-C16:0) (periplasm), EC 3.1.1.5
   H2O + 1-Acyl-sn-glycero-3-phosphoethanolamine hexadecanoyl <=> H+ + Glycerophosphoethanolamine + Palmitate  (cytosol)
   Genes: Cyan7822_5079

106. Lysophospholipase L1 (2-acylglycerophosphoglycerol, n-C16:0) (periplasm), EC 3.1.1.5
   H2O + 1-Acyl-sn-glycero-3-phosphoglycerol hexadecanoyl <=> H+ + Palmitate + Glycerophosphoglycerol  (cytosol)
   Genes: Cyan7822_5079

107. Lysophospholipase L2 (2-acylglycerophosphoethanolamine, n-C16:0), EC 3.1.1.5
   H2O + 2-Acyl-sn-glycero-3-phosphoethanolamine (n-C16:0) <=> H+ + Glycerophosphoethanolamine + Palmitate  (cytosol)
   Genes: Cyan7822_5079

108. Lysophospholipase L2 (2-acylglycerophosphoglycerol, n-C16:0), EC 3.1.1.5
   H2O + 2-Acyl-sn-glycero-3-phosphoglycerol hexadecanoyl <=> H+ + Palmitate + Glycerophosphoglycerol  (cytosol)
   Genes: Cyan7822_5079

109. Lysophospholipase L1 (2-acylglycerophosphoglycerol, n-C12:0) (periplasm), EC 3.1.1.5
   H2O + 1-Acyl-sn-glycero-3-phosphoglycerol dodecanoyl <=> H+ + ddca + Glycerophosphoglycerol  (cytosol)
   Genes: Cyan7822_5079